ibotenate and muscimol biosynthesis

Organisms with evidence: not recorded in this copy
Source: MetaCyc
The source copy stores no step order; order and directions below are inferred from shared metabolites.

Identifier: PWY-8158
Pathway class: Secondary Metabolite Biosynthesis
Expected taxonomic range: Fungi

Reactions in order:
1. L-glutamate + 2-oxoglutarate + oxygen => 3-hydroxy-L-glutamate + succinate + CO2 (EC 1.14.11.76; RXN-21520)
   enzyme: L-glutamate 3(R)-hydroxylase, gene not recorded
2. 3-hydroxy-L-glutamate + ammonium + ATP => (3R)-3-hydroxy-L-glutamine + AMP + diphosphate + H+ (RXN-21519)
   enzyme: 3R-hydroxy-L-glutamate adenylase/aminotransferase, gene not recorded
3. (3R)-3-hydroxy-L-glutamine + oxygen + NADPH + H+ => (3R)-3,N5-dihydroxy-L-glutamine + H2O + NADP+ (EC 1.14.13.-; RXN-21518)
   enzyme: 3-hydroxy-L-glutamine N-hydroxylase, gene not recorded
4. (3R)-3,N5-dihydroxy-L-glutamine => tricholomate + H2O (RXN-21517)
   enzyme: 3,N5-dihydroxy-L-glutamine dehydratase, gene not recorded
5. tricholomate + oxygen + a reduced [NADPH-hemoprotein reductase] => ibotenate + 2 H2O + an oxidized [NADPH-hemoprotein reductase] (EC 1.14.19.-; RXN-21516)
   enzyme: tricholomate desaturase, gene not recorded
6. ibotenate + H+ => muscimol + CO2 (EC 4.1.1.-; RXN-21515)
   enzyme: ibotenate decarboxylase, gene not recorded
